MNXR198059: taxusin,[reduced NADPH---hemoprotein reductase]:oxygen 7-oxidoreductase

Reaction: 7beta-hydroxytaxusin + [Oxidized NADPH---hemoprotein reductase] + H2O = taxusin + [Reduced NADPH---hemoprotein reductase] + O2
Not balanced or not checked.
Compounds:
- 7beta-hydroxytaxusin (MNXM5583; chebi:63665), C28H40O9, charge 0, SMILES C=C1[C@@H](OC(C)=O)C[C@H](O)[C@]2(C)[C@@H]1C[C@@H]1C[C@H](OC(C)=O)C(C)=C([C@@H](OC(C)=O)[C@@H]2OC(C)=O)C1(C)C
- [Oxidized NADPH---hemoprotein reductase] (MNXM729103; keggC:C03161)
- H2O (WATER; mnx:WATER), H2O, charge 0, SMILES [H]O[H]
- taxusin (MNXM5939; chebi:63664), C28H40O8, charge 0, SMILES C=C1[C@@H](OC(C)=O)CC[C@]2(C)[C@@H]1C[C@@H]1C[C@H](OC(C)=O)C(C)=C([C@@H](OC(C)=O)[C@@H]2OC(C)=O)C1(C)C
- [Reduced NADPH---hemoprotein reductase] (MNXM728239; keggC:C03024)
- O2 (MNXM735438; chebi:15379), O2, charge 0, SMILES O=O
EC numbers: 1.14.14.182 (taxoid 7beta-hydroxylase)

The same reaction in each source database:
- KEGG R09868 (taxusin,[reduced NADPH---hemoprotein reductase]:oxygen 7-oxidoreductase): Taxusin + [Reduced NADPH---hemoprotein reductase] + Oxygen <=> 7beta-Hydroxytaxusin + [Oxidized NADPH---hemoprotein reductase] + H2O
